Myog (myogenin)
Mus musculus, PhosphoSitePlus regulatory sites

Protein type: DNA-binding; Transcription factor
UniProt: P12979

Modified sites with a known effect (3):
- S43 phosphorylation: ERTELSLsPEARGPL | function: protein degradation; molecular association, regulation; ubiquitination | process: transcription, inhibited | protein binding: FBXO32 (induced) | PMID 36259412
- T57 phosphorylation: LEEKGLGtPEHCPGQ | function: protein degradation; molecular association, regulation; ubiquitination | process: transcription, inhibited | protein binding: FBXO32 (induced) | PMID 36259412
- T87 phosphorylation: VDRRRAAtLREKRRL | domain HLH | function: activity, induced | note: affects muscle innervation rates | PMID 14966278
